# 3-oxoacid CoA-transferase
EC 2.8.3.5
Class: Transferases > Transferring sulfur-containing groups > CoA-transferases
Systematic name: succinyl-CoA:3-oxo-acid CoA-transferase
Also called: 3-oxoacid coenzyme A-transferase; 3-ketoacid CoA-transferase; 3-ketoacid coenzyme A transferase; 3-oxo-CoA transferase; 3-oxoacid CoA dehydrogenase; acetoacetate succinyl-CoA transferase; acetoacetyl coenzyme A-succinic thiophorase; succinyl coenzyme A-acetoacetyl coenzyme A-transferase; succinyl-CoA transferase

Reaction:
  succinyl-CoA + a 3-oxo acid = succinate + a 3-oxoacyl-CoA

Reactions in KEGG:
  Succinyl-CoA + Acetoacetate <=> Succinate + Acetoacetyl-CoA (R00410)
  Succinyl-CoA + 3-Oxo acid <=> Succinate + 3-Oxoacyl-CoA (R01780)

Substrates:
  succinyl-CoA; 3-oxo acid

Products:
  succinate; 3-oxoacyl-CoA

Pathways:
  Valine, leucine and isoleucine degradation (map00280)
  Butanoate metabolism (map00650)
  Metabolic pathways (map01100)

Comment:
  Acetoacetate and, more slowly, 3-oxopropanoate, 3-oxopentanoate, 3-oxo-4-methylpentanoate or 3-oxohexanoate can act as acceptors; malonyl-CoA can act instead of succinyl-CoA.

Orthologs:
  3-oxoacid CoA-transferase subunit A (scoA, K01028)
  3-oxoacid CoA-transferase (OXCT, K01027): human OXCT1, OXCT2
  3-oxoacid CoA-transferase subunit B (scoB, K01029)

History:
  EC 2.8.3.5 created 1961, modified 1980

References:
  Hersh LB and Jencks WP. Coenzyme A transferase. Kinetics and exchange reactions. J Biol Chem 242:3468-3480 (1967)
  LYNEN F and OCHOA S. Enzymes of fatty acid metabolism. Biochim Biophys Acta 12:299-314 (1953) PMID:13115439
  MENON GK and STERN JR. Enzymic synthesis and metabolism of malonyl coenzyme A and glutaryl coenzyme A. J Biol Chem 235:3393-8 (1960) PMID:13769479
  STERN JR et al. Enzymes of fatty acid metabolism.  IV.  Preparation and properties of coenzyme A transferase. J Biol Chem 221:15-31 (1956) PMID:13345795
